MNXR161955: Phospholipid: diacylglycerol acyltransferase (16:0/20:5(5Z,8Z,11Z,14Z,17Z)/18:2(9Z,12Z))

Reaction: 1,2-Diacyl-sn-glycerol(16:0/20:5(5Z,8Z,11Z,14Z,17Z)) + Phosphatidylcholine(22:6(4Z,7Z,10Z,13Z,16Z,19Z)/18:2(9Z,12Z)) = 1-22:6(4Z,7Z,10Z,13Z,16Z,19Z)-2-lysophosphatidylcholine + Triacylglycerol (16:0/20:5(5Z,8Z,11Z,14Z,17Z)/18:2(9Z,12Z))
Not balanced or not checked.
Compounds:
- 1,2-Diacyl-sn-glycerol(16:0/20:5(5Z,8Z,11Z,14Z,17Z)) (MNXM1091517; biggM:12dgr160205n3)
- Phosphatidylcholine(22:6(4Z,7Z,10Z,13Z,16Z,19Z)/18:2(9Z,12Z)) (MNXM1093814; biggM:pc226n3182n6)
- 1-22:6(4Z,7Z,10Z,13Z,16Z,19Z)-2-lysophosphatidylcholine (MNXM1091655; biggM:1agpc226)
- Triacylglycerol (16:0/20:5(5Z,8Z,11Z,14Z,17Z)/18:2(9Z,12Z)) (MNXM1094181; biggM:tag160205n3182n6)

The same reaction in each source database:
- BiGG PLDAGAT_PALM_EPA_LNA_PC_8_c (Phospholipid: diacylglycerol acyltransferase (16:0/20:5(5Z,8Z,11Z,14Z,17Z)/18:2(9Z,12Z))): 1-22:6(4Z,7Z,10Z,13Z,16Z,19Z)-2-lysophosphatidylcholine + Triacylglycerol (16:0/20:5(5Z,8Z,11Z,14Z,17Z)/18:2(9Z,12Z)) = 1,2-Diacyl-sn-glycerol(16:0/20:5(5Z,8Z,11Z,14Z,17Z)) + Phosphatidylcholine(22:6(4Z,7Z,10Z,13Z,16Z,19Z)/18:2(9Z,12Z))
